Quinpirole
organism not stated, Comparative Toxicogenomics Database, MeSH D019257

Quinpirole results in increased activity of protein alternative form:
- DRD2 (PMID 8032591)

Interactions in context:
- ROCK2 protein affects the reaction [Quinpirole results in increased phosphorylation of CFL1 protein] (PMID 27717053)
- Quinpirole binds to and results in increased activity of DRD2 protein (PMID 10217549, 10669905, 10739638)
- Quinpirole binds to and results in increased activity of DRD3 protein (PMID 10217549, 11602661)
